arabinosyltransferase B
KEGG ortholog K11386
Symbol: embB
EC: 2.4.2.-

[Pathways]
  Arabinogalactan biosynthesis - Mycobacterium (map00572)

[Functional classification]
  KEGG Orthology (KO) > Brite Hierarchies > Protein families: metabolism > Glycosyltransferases
  Glycosyltransferases > Polysaccharide > Bacterial polysaccharide (excluding LPS)

[Genes in model organisms]
  Mycobacterium tuberculosis H37Rv: embB

[Cross-references]
  GO: 0052636
  CAZy: GT53

[References]
  Telenti A et al. The emb operon, a gene cluster of Mycobacterium tuberculosis involved in resistance to ethambutol. Nat Med 3:567-70 (1997) PMID:9142129
